MNXR100006: Galactosyltransferase I LPS R1 core synthesis

Reaction: UDP + R1 galactosyl glucosyl glucosyl glucosyl inner core oligosaccharide lipid A with laurate = UDP-alpha-D-galactose + R1 glucosyl glucosyl glucosyl inner core oligosaccharide lipid A with laurate
Not balanced or not checked.

The same reaction in each source database:
- BiGG GALR1TRB1 (Galactosyltransferase I LPS R1 core synthesis): H+ + UDP C9H11N2O12P2 + R1 galactosyl glucosyl glucosyl glucosyl inner core oligosaccharide lipid A with laurate C153H246N2O83P4 = UDPgalactose + R1 glucosyl glucosyl glucosyl inner core oligosaccharide lipid A with laurate C147H236N2O78P4
